Regulation of the NOD2 signaling pathway via RIPK2 ubiquitination by ZNRF4 (Human)
Organism: Homo sapiens
Type: Gene Ontology causal activity model

Activities in causal order:
1. ubiquitin protein ligase activity, enabled by ZNRF4 [PMID 28656966]
   input: RIPK2 [PMID 28656966]
   occurs in: endoplasmic reticulum membrane [PMID 28656966]
   part of: proteasome-mediated ubiquitin-dependent protein catabolic process (part of negative regulation of nucleotide-binding oligomerization domain containing 2 signaling pathway) [PMID 28656966]
   directly negatively regulates (-) step 3 (RIPK2 signaling adaptor activity) [PMID 28656966]

2. pattern recognition receptor activity, enabled by NOD2 [PMID 31649195]
   input: RIPK2 [PMID 31649195]
   occurs in: plasma membrane [PMID 17355968]
   part of: response to muramyl dipeptide (part of nucleotide-binding oligomerization domain containing 2 signaling pathway (part of defense response to bacterium)) [PMID 31649195]
   directly positively regulates (+) step 3 (RIPK2 signaling adaptor activity) [PMID 31649195]

3. signaling adaptor activity, enabled by RIPK2 [PMID 16824733]
   input: RIPK2 [PMID 16824733]
   occurs in: plasma membrane [PMID 17355968]
   part of: nucleotide-binding oligomerization domain containing 2 signaling pathway (part of defense response to bacterium) [PMID 16824733]

Gene products: NOD2, RIPK2, ZNRF4